glycolate degradation II

Organisms with evidence: not recorded in this copy
Source: MetaCyc

Identifier: PWY-804
Synonyms: glycolate fermentation
Pathway class: Fermentation to Acetate
Expected taxonomic range: Bacillota

Reaction steps:
1. H+ + 6 glycolate => acetate + 2 succinate + 2 CO2 + 4 H2O (RXN-1744)
   no enzyme is linked to this step in the database
